# Med6 (mediator complex subunit 6)

Organism: Mus musculus
Source: TRRUST v2
Content: regulatory links found by sentence-based text mining and checked by hand

Targets, direction not stated (1):
- Fabp4 (fatty acid binding protein 4, adipocyte): PMID 20194623
